MNXR152707: 5-Formyltetrahydrofolate exchange

Reaction: (6S)-5-formyl-5,6,7,8-tetrahydrofolate [side 1] = (6S)-5-formyl-5,6,7,8-tetrahydrofolate [side 2]
Mass and charge balanced. Transport between compartments.
Compounds:
- (6S)-5-formyl-5,6,7,8-tetrahydrofolate (MNXM1091982; chebi:57457), C20H21N7O7, charge -2, SMILES NC1=NC2=C(C(=O)N1)N(C=O)[C@@H](CNC1=CC=C(C(=O)N[C@@H](CCC(=O)[O-])C(=O)[O-])C=C1)CN2

The same reaction in each source database:
- BiGG EX_5fthf_e (5-Formyltetrahydrofolate exchange): 5-Formyltetrahydrofolate [model boundary] = 5-Formyltetrahydrofolate [extracellular]
- ModelSEED rxn32628 (TR_met75_c_p): 5-Formyltetrahydrofolate [inside] = 5-Formyltetrahydrofolate [outside]
- ModelSEED rxn32629 (TR_met75_c_m): 5-Formyltetrahydrofolate [inside] = 5-Formyltetrahydrofolate [outside]
